MNXR196563: reaction in the MetaNetX namespace

Reaction: D-glucose (MNXM1364061) + aloesone (MNXM8280) = Aloesin (MNXM15835) + H2O (WATER)
Mass and charge balanced.
Compounds:
- D-glucose (MNXM1364061; chebi:4167), C6H12O6, charge 0, SMILES OC[C@H]1OC(O)[C@H](O)[C@@H](O)[C@@H]1O
- aloesone (MNXM8280; chebi:59878), C13H12O4, charge 0, SMILES CC(=O)CC1=CC(=O)C2=C(C)C=C(O)C=C2O1
- Aloesin (MNXM15835; chebi:2608), C19H22O9, charge 0, SMILES CC(=O)CC1=CC(=O)C2=C(O1)C([C@@H]1O[C@H](CO)[C@@H](O)[C@H](O)[C@H]1O)=C(O)C=C2C
- H2O (WATER; mnx:WATER), H2O, charge 0, SMILES [H]O[H]

The same reaction in each source database:
- ModelSEED rxn41563: D-Glucose + 2-acetonyl-7-hydroxy-5-methylchromone = H2O + Aloesin
